Drug: Tioxacin (INN)
KEGG drug D02468

[Properties]
Formula: C14H12N2O4S
Exact mass: 304.0518
Mol weight: 304.3211

[Efficacy]
Antibacterial

[Class]
Antibacterial
DG01550  Quinolone

[Classification]
Drug groups > Antibacterial > DG01550  Quinolone
Antimicrobials > Antibacterials > Nucleic acid synthesis inhibitor > Other quinolone

[Comment]
Quinolones

[Cross-references]
CAS: 34976-39-1
PubChem: 7849524
ChEBI: 177716
LigandBox: D02468
NIKKAJI: J17.851I
